MNXR103039: Protein lysine peptidase (endoplasmic reticulum)

Reaction: N(6),N(6),N(6)-trimethyl-L-lysine (MNXM1486) + Peptide sans lysine (MNXM20351) = Protein N6,N6,N6-trimethyl-L-lysine (MNXM736897) + H2O (WATER)
Not balanced or not checked.
Compounds:
- N(6),N(6),N(6)-trimethyl-L-lysine (MNXM1486; chebi:58100), C9H21N2O2, charge 1, SMILES C[N+](C)(C)CCCC[C@H]([NH3+])C(=O)[O-]
- Peptide sans lysine (MNXM20351; biggM:pepslys)
- Protein N6,N6,N6-trimethyl-L-lysine (MNXM736897; chebi:8551), C10H20N3O2*2, charge 1, SMILES [*]NC(=O)[C@H](CCCC[N+](C)(C)C)NC([*])=O
- H2O (WATER; mnx:WATER), H2O, charge 0, SMILES [H]O[H]

The same reaction in each source database:
- BiGG PLYSPSer (Protein lysine peptidase (endoplasmic reticulum)): Peptide sans lysine + N6,N6,N6-Trimethyl-L-lysine = H2O H2O + Protein N6,N6,N6-trimethyl-L-lysine
